Cocaine
Saimiri sciureus, Comparative Toxicogenomics Database, MeSH D003042

Cocaine binds to protein:
- SLC6A3 (PMID 11223167)

Cocaine binds to protein mutant form:
- SLC6A3 (PMID 11223167)

Effects on cell and tissue processes:
- Cocaine results in increased behavioral response to cocaine (PMID 26803499, 26888056)
- [Cocaine results in increased behavioral response to cocaine] promotes the reaction [anandamide results in increased chemosensory behavior] (PMID 26803499)
- [Cocaine results in increased behavioral response to cocaine] promotes the reaction [N-(4-hydroxyphenyl)arachidonylamide results in increased chemosensory behavior] (PMID 26803499)
- Rimonabant inhibits the reaction [Cocaine results in increased behavioral response to cocaine] (PMID 26803499)
- Rimonabant inhibits the reaction [[Cocaine results in increased behavioral response to cocaine] promotes the reaction [anandamide results in increased chemosensory behavior]] (PMID 26803499)
- Rimonabant inhibits the reaction [[Cocaine results in increased behavioral response to cocaine] promotes the reaction [N-(4-hydroxyphenyl)arachidonylamide results in increased chemosensory behavior]] (PMID 26803499)
- AM4113 inhibits the reaction [Cocaine results in increased behavioral response to nicotine] (PMID 26888056)
- Cocaine results in increased behavioral response to nicotine (PMID 26888056)
- AM4113 inhibits the reaction [Cocaine results in increased chemosensory behavior] (PMID 26888056)
- AM4113 inhibits the reaction [[Cocaine results in increased chemosensory behavior] which results in increased susceptibility to Dronabinol] (PMID 26888056)
- Cocaine results in increased chemosensory behavior (PMID 26888056)
- [Cocaine results in increased chemosensory behavior] which results in increased susceptibility to Dronabinol (PMID 26888056)
- Cocaine results in increased positive regulation of response to drug (PMID 26888056)
